# Dystonia, Limb
Organism: Homo sapiens
Source: DisGeNet, disease

Members (18):
- ACTB, ANO3, ATP1A3, CACNA1B, CHRNA4, CIZ1, COL6A3, CYP2D6, GCH1, GNAL, KMT2B, PRKRA, SCP2, SERAC1, SLC30A10, TH, THAP1, TOR1A